Schematic diagram illustrating the proposed mechanism of action for CB1-mTORC1 interaction in islets and its physiological relevance in vivo
The cannabinoid CB1 receptor and mTORC1 signalling pathways interact to modulate glucose homeostasis in mice. Francisco J. Bermudez-Silva, et al. Dis Model Mech. 2016 Jan 1;9(1):51-61. PMC4728331, Fig. 8

Schematic diagram illustrating the proposed mechanism of action for CB1-mTORC1 interaction in islets and its physiological relevance in vivo. (A) Rimonabant antagonizes CB1 receptors in islets and, probably by uncoupling the Gi subunit at the insulin-response element (IRS) of the insulin receptor or another related growth-factor receptor, activates the Akt-mTORC1 pathway, increasing phosphorylation of p70S6K1 and of rpS6. This activation decreases GSIS and consequently plasma insulin levels, leading to glucose intolerance. No changes in peripheral insulin sensitivity were observed with rimonabant (= insulin sensitivity). (B) Rapamycin prevents rimonabant-mediated activation of the Akt-mTORC1 pathway, thus preventing rimonabant-dependent decrease in GSIS; however, insulin plasma levels remain decreased as a consequence of rimonabant-unrelated rapamycin actions, probably also mediated through decreased GSIS. In parallel, rapamycin increases insulin sensitivity by acting at other peripheral tissues, likely by increasing glucose uptake, with the net effect being an appropriate glucose homeostasis. Gi, inhibitory G protein; IR, insulin receptor; IRS, insulin receptor substrate; PI3K, phosphoinositide 3-kinase.
